EC 2.7.7.9: UTP-glucose-1-phosphate uridylyltransferase (BRENDA) (part 6 of 7)
Reaction: UTP + alpha-D-glucose 1-phosphate = diphosphate + UDP-glucose

Protein in Canis lupus familiaris: studied in [Turnquist 1973]
Reaction and mechanism in Canis lupus familiaris: UTP + alpha-D-glucose 1-phosphate = diphosphate + UDP-glucose (mechanism) [Turnquist 1973]
Natural substrates and products in Canis lupus familiaris: UTP + alpha-D-glucose 1-phosphate <=> diphosphate + UDP-glucose (product: activation of glucosyl residues for glycogen synthesis, participates in synthesis of numerous compounds including cell wall polymers in higher plants and microorganisms, starch, trehalose, glycosides, glycolipids, heparin, microbial antigens, lactose, glucuronides, and rhamnose) [Turnquist 1973]
Substrates and products in Canis lupus familiaris: UTP + alpha-D-glucose 1-phosphate <=> diphosphate + UDP-glucose [Turnquist 1973]
Metals and ions in Canis lupus familiaris: Co2+ (about 25% as effective as Mg2+) [Turnquist 1973]; Mg2+ (requirement) [Turnquist 1973]; Mn2+ (activation) [Turnquist 1973]; Mn2+ (about 25% as effective as Mg2+) [Turnquist 1973]; Ni2+ (about 25% as effective as Mg2+) [Turnquist 1973]
Ki in Canis lupus familiaris: inhibition constants of various organisms [Turnquist 1973]
KM in Canis lupus familiaris: kinetic parameters of various organisms, pH 8.0, overview [Turnquist 1973]
Localisation in Canis lupus familiaris: cytosol (predominantly, plant or animal cells) [Turnquist 1973]
Source tissue in Canis lupus familiaris: heart [Turnquist 1973]; mammary gland [Turnquist 1973]; tissue distribution [Turnquist 1973]; most abundant in tissues which display active polysaccharide synthesis [Turnquist 1973]

Protein in Pisum sativum: studied in [Turnquist 1973]
Reaction and mechanism in Pisum sativum: UTP + alpha-D-glucose 1-phosphate = diphosphate + UDP-glucose (mechanism) [Turnquist 1973]
Natural substrates and products in Pisum sativum: UTP + alpha-D-glucose 1-phosphate <=> diphosphate + UDP-glucose (product: activation of glucosyl residues for glycogen synthesis, participates in synthesis of numerous compounds including cell wall polymers in higher plants and microorganisms, starch, trehalose, glycosides, glycolipids, heparin, microbial antigens, lactose, glucuronides, and rhamnose) [Turnquist 1973]
Substrates and products in Pisum sativum: UTP + alpha-D-glucose 1-phosphate <=> diphosphate + UDP-glucose [Turnquist 1973]
Metals and ions in Pisum sativum: Co2+ (about 25% as effective as Mg2+) [Turnquist 1973]; Mg2+ (requirement) [Turnquist 1973]; Mn2+ (activation) [Turnquist 1973]; Mn2+ (about 25% as effective as Mg2+) [Turnquist 1973]; Ni2+ (about 25% as effective as Mg2+) [Turnquist 1973]
Ki in Pisum sativum: inhibition constants of various organisms [Turnquist 1973]
Localisation in Pisum sativum: amyloplast [Turnquist 1973]; chloroplast [Turnquist 1973]; cytosol (predominantly, plant or animal cells) [Turnquist 1973]
Source tissue in Pisum sativum: tissue distribution [Turnquist 1973]; most abundant in tissues which display active polysaccharide synthesis [Turnquist 1973]
pH optimum in Pisum sativum: 7.5-9 [Turnquist 1973]

Protein in Thermocrispum agreste: A0A2W4LV58 [Kumpf 2020]
Natural substrates and products in Thermocrispum agreste: UTP + alpha-D-glucose 1-phosphate -> diphosphate + UDP-glucose [Kumpf 2020]
Inhibitors (-) in Thermocrispum agreste: UTP [Kumpf 2020]
Ki in Thermocrispum agreste: 3.9 mM for UTP (pH 7.0, 50°C) [Kumpf 2020]
KM in Thermocrispum agreste: 0.15 mM for UTP (pH 7.0, 50°C) [Kumpf 2020]; 0.44 mM for alpha-D-glucose 1-phosphate (pH 7.0, 50°C) [Kumpf 2020]
kcat in Thermocrispum agreste: 598 s-1 for alpha-D-glucose 1-phosphate (pH 7.0, 50°C) [Kumpf 2020]; 914 s-1 for UTP (pH 7.0, 50°C) [Kumpf 2020]
kcat/KM in Thermocrispum agreste: 1360 mM-1 s-1 for alpha-D-glucose 1-phosphate (pH 7.0, 50°C) [Kumpf 2020]; 6090 mM-1 s-1 for UTP (pH 7.0, 50°C) [Kumpf 2020]
Temperature optimum in Thermocrispum agreste: 50 °C [Kumpf 2020]
Thermal stability in Thermocrispum agreste: 50 °C (stable for up to 30 min with a maximum loss of activity of 65%. The immobilized enzyme is stable at 50°C for at least 120 min without a significant loss of activity) [Kumpf 2020]
Cloning in Thermocrispum agreste: expression in Escherichia coli [Kumpf 2020]
Application in Thermocrispum agreste: synthesis (immobilization enzyme provides a highly efficient biocatalyst for the production of UDP-glucose) [Kumpf 2020]
Names used in Thermocrispum agreste: TaGalU [Kumpf 2020]; UDP-glucose pyrophosphorylase [Kumpf 2020]

Protein in Beta vulgaris subsp. vulgaris: sugar beet [Turnquist 1973]
Reaction and mechanism in Beta vulgaris subsp. vulgaris: UTP + alpha-D-glucose 1-phosphate = diphosphate + UDP-glucose (mechanism) [Turnquist 1973]
Natural substrates and products in Beta vulgaris subsp. vulgaris: UTP + alpha-D-glucose 1-phosphate <=> diphosphate + UDP-glucose (product: activation of glucosyl residues for glycogen synthesis, participates in synthesis of numerous compounds including cell wall polymers in higher plants and microorganisms, starch, trehalose, glycosides, glycolipids, heparin, microbial antigens, lactose, glucuronides, and rhamnose) [Turnquist 1973]
Substrates and products in Beta vulgaris subsp. vulgaris: UTP + alpha-D-glucose 1-phosphate <=> diphosphate + UDP-glucose [Turnquist 1973]
Metals and ions in Beta vulgaris subsp. vulgaris: Co2+ (about 25% as effective as Mg2+) [Turnquist 1973]; Mg2+ (requirement) [Turnquist 1973]; Mn2+ (activation) [Turnquist 1973]; Mn2+ (about 25% as effective as Mg2+) [Turnquist 1973]; Ni2+ (about 25% as effective as Mg2+) [Turnquist 1973]
Ki in Beta vulgaris subsp. vulgaris: inhibition constants of various organisms [Turnquist 1973]
Localisation in Beta vulgaris subsp. vulgaris: chloroplast [Turnquist 1973]; cytosol (predominantly, plant or animal cells) [Turnquist 1973]
Source tissue in Beta vulgaris subsp. vulgaris: mammary gland [Turnquist 1973]; tissue distribution [Turnquist 1973]; most abundant in tissues which display active polysaccharide synthesis [Turnquist 1973]

Protein in Bombyx mori: studied in [Turnquist 1973]
Reaction and mechanism in Bombyx mori: UTP + alpha-D-glucose 1-phosphate = diphosphate + UDP-glucose (mechanism) [Turnquist 1973]
Natural substrates and products in Bombyx mori: UTP + alpha-D-glucose 1-phosphate <=> diphosphate + UDP-glucose (product: activation of glucosyl residues for glycogen synthesis, participates in synthesis of numerous compounds including cell wall polymers in higher plants and microorganisms, starch, trehalose, glycosides, glycolipids, heparin, microbial antigens, lactose, glucuronides, and rhamnose) [Turnquist 1973]
Substrates and products in Bombyx mori: UTP + alpha-D-glucose 1-phosphate <=> diphosphate + UDP-glucose [Turnquist 1973]
Metals and ions in Bombyx mori: Co2+ (about 25% as effective as Mg2+) [Turnquist 1973]; Mg2+ (requirement) [Turnquist 1973]; Mn2+ (activation) [Turnquist 1973]; Mn2+ (about 25% as effective as Mg2+) [Turnquist 1973]; Ni2+ (about 25% as effective as Mg2+) [Turnquist 1973]
Ki in Bombyx mori: inhibition constants of various organisms [Turnquist 1973]
Localisation in Bombyx mori: cytosol (predominantly, plant or animal cells) [Turnquist 1973]
Source tissue in Bombyx mori: mammary gland [Turnquist 1973]; tissue distribution [Turnquist 1973]; most abundant in tissues which display active polysaccharide synthesis [Turnquist 1973]; ovary [Turnquist 1973]

Protein in Zea mays: studied in [Turnquist 1973]
Reaction and mechanism in Zea mays: UTP + alpha-D-glucose 1-phosphate = diphosphate + UDP-glucose (mechanism) [Turnquist 1973]
Natural substrates and products in Zea mays: UTP + alpha-D-glucose 1-phosphate <=> diphosphate + UDP-glucose (product: activation of glucosyl residues for glycogen synthesis, participates in synthesis of numerous compounds including cell wall polymers in higher plants and microorganisms, starch, trehalose, glycosides, glycolipids, heparin, microbial antigens, lactose, glucuronides, and rhamnose) [Turnquist 1973]
Substrates and products in Zea mays: UTP + alpha-D-glucose 1-phosphate <=> diphosphate + UDP-glucose [Turnquist 1973]
Metals and ions in Zea mays: Co2+ (about 25% as effective as Mg2+) [Turnquist 1973]; Mg2+ (requirement) [Turnquist 1973]; Mn2+ (activation) [Turnquist 1973]; Mn2+ (about 25% as effective as Mg2+) [Turnquist 1973]; Ni2+ (about 25% as effective as Mg2+) [Turnquist 1973]
Ki in Zea mays: inhibition constants of various organisms [Turnquist 1973]
Localisation in Zea mays: amyloplast [Turnquist 1973]; chloroplast [Turnquist 1973]; cytosol (predominantly, plant or animal cells) [Turnquist 1973]
Source tissue in Zea mays: tissue distribution [Turnquist 1973]; most abundant in tissues which display active polysaccharide synthesis [Turnquist 1973]

Protein in Saccharina japonica: A0A0S3WYP3 [Chi 2016]
Substrates and products in Saccharina japonica: diphosphate + UDP-glucose -> UTP + alpha-D-glucose 1-phosphate [Chi 2016]
Metals and ions in Saccharina japonica: Mg2+ (about 4fold stimulation) [Chi 2016]
Inhibitors (-) in Saccharina japonica: Ca2+ (about 40% inhibition) [Chi 2016]; Cu2+ (complete inhibition) [Chi 2016]; Mn2+ (about 40% inhibition) [Chi 2016]; Pb2+ (complete inhibition) [Chi 2016]; Zn2+ (about 40% inhibition) [Chi 2016]
KM in Saccharina japonica: 0.00433 mM for UDP-glucose (pH 7.5, temperature not specified in the publication) [Chi 2016]
kcat in Saccharina japonica: 19.98 s-1 for UDP-glucose (pH 7.5, temperature not specified in the publication) [Chi 2016]
kcat/KM in Saccharina japonica: 4610 mM-1 s-1 for UDP-glucose (pH 7.5, temperature not specified in the publication) [Chi 2016]
Subunits in Saccharina japonica: x * 72000, SDS-PAGE [Chi 2016]
Molecular weight in Saccharina japonica: 72000 Da (x * 72000, SDS-PAGE) [Chi 2016]
pH optimum in Saccharina japonica: 8 [Chi 2016]
Temperature optimum in Saccharina japonica: 37 °C [Chi 2016]

Protein in Sphingomonas sp. WG: A0A0W1QGK2 [Li 2019]
Substrates and products in Sphingomonas sp. WG: UTP + alpha-D-glucose 1-phosphate <=> UDP-D-glucose + diphosphate [Li 2019]
Subunits in Sphingomonas sp. WG: tetramer (4 * 34000, recombinant untagged enzyme, SDS-PAGE) [Li 2019]; tetramer (4 * 48000, TrxA- and His6-tagged enzyme, SDS-PAGE) [Li 2019]
Molecular weight in Sphingomonas sp. WG: 134000 Da (gel filtration) [Li 2019]
pH optimum in Sphingomonas sp. WG: 9 [Li 2019]
Temperature optimum in Sphingomonas sp. WG: 45 °C [Li 2019]
pH stability in Sphingomonas sp. WG: 8 (the protein remains stable after 1 h at pH 8.0. When the enzyme is incubated in buffer at pH 9.0, more than 50% of the maximum activity is lost) [Li 2019]
Thermal stability in Sphingomonas sp. WG: 30-55 °C (approximately 70% of the enzyme activity is maintained when the enzyme is incubated at 30°C to 55°C for 1 h) [Li 2019]
Cloning in Sphingomonas sp. WG: expressed in Escherichia coli BL21(DE3) cells [Li 2019]
Purification in Sphingomonas sp. WG: Ni-NTA agarose column chromatography and Superdex S200 gel filtration [Li 2019]
Names used in Sphingomonas sp. WG: glucose-1-phosphate uridyltransferase [Li 2019]; UDP-glucose pyrophosphorylase [Li 2019]; UDPG pyrophosphorylase [Li 2019]; UGPase [Li 2019]

Protein in Acetabularia sp.: studied in [Turnquist 1973]
Reaction and mechanism in Acetabularia sp.: UTP + alpha-D-glucose 1-phosphate = diphosphate + UDP-glucose (mechanism) [Turnquist 1973]
Natural substrates and products in Acetabularia sp.: UTP + alpha-D-glucose 1-phosphate <=> diphosphate + UDP-glucose (product: activation of glucosyl residues for glycogen synthesis, participates in synthesis of numerous compounds including cell wall polymers in higher plants and microorganisms, starch, trehalose, glycosides, glycolipids, heparin, microbial antigens, lactose, glucuronides, and rhamnose) [Turnquist 1973]
Substrates and products in Acetabularia sp.: UTP + alpha-D-glucose 1-phosphate <=> diphosphate + UDP-glucose [Turnquist 1973]
Metals and ions in Acetabularia sp.: Co2+ (about 25% as effective as Mg2+) [Turnquist 1973]; Mg2+ (requirement) [Turnquist 1973]; Mn2+ (activation) [Turnquist 1973]; Mn2+ (about 25% as effective as Mg2+) [Turnquist 1973]; Ni2+ (about 25% as effective as Mg2+) [Turnquist 1973]
Ki in Acetabularia sp.: inhibition constants of various organisms [Turnquist 1973]
Localisation in Acetabularia sp.: chloroplast [Turnquist 1973]
Source tissue in Acetabularia sp.: mammary gland [Turnquist 1973]; tissue distribution [Turnquist 1973]; most abundant in tissues which display active polysaccharide synthesis [Turnquist 1973]

Protein in Columba sp.: pigeon [Turnquist 1973]
Reaction and mechanism in Columba sp.: UTP + alpha-D-glucose 1-phosphate = diphosphate + UDP-glucose (mechanism) [Turnquist 1973]
Natural substrates and products in Columba sp.: UTP + alpha-D-glucose 1-phosphate <=> diphosphate + UDP-glucose (product: activation of glucosyl residues for glycogen synthesis, participates in synthesis of numerous compounds including cell wall polymers in higher plants and microorganisms, starch, trehalose, glycosides, glycolipids, heparin, microbial antigens, lactose, glucuronides, and rhamnose) [Turnquist 1973]
Substrates and products in Columba sp.: UTP + alpha-D-glucose 1-phosphate <=> diphosphate + UDP-glucose [Turnquist 1973]
Metals and ions in Columba sp.: Co2+ (about 25% as effective as Mg2+) [Turnquist 1973]; Mg2+ (requirement) [Turnquist 1973]; Mn2+ (activation) [Turnquist 1973]; Mn2+ (about 25% as effective as Mg2+) [Turnquist 1973]; Ni2+ (about 25% as effective as Mg2+) [Turnquist 1973]
Ki in Columba sp.: inhibition constants of various organisms [Turnquist 1973]
Localisation in Columba sp.: cytosol (predominantly, plant or animal cells) [Turnquist 1973]
Source tissue in Columba sp.: mammary gland [Turnquist 1973]; tissue distribution [Turnquist 1973]; most abundant in tissues which display active polysaccharide synthesis [Turnquist 1973]

Protein in Streptococcus equi: hasC (Q8GQP8) (subsp. zooepidemicus. i.e. Streptococcus zooepidemicus) [Ma 2011]
Natural substrates and products in Streptococcus equi: UTP + alpha-D-glucose 1-phosphate <=> diphosphate + UDP-glucose [Ma 2011]
KM in Streptococcus equi: 0.0085 mM for UTP (pH 7.5, 37°C) [Ma 2011]; 0.0364 mM for alpha-D-glucose 1-phosphate (pH 7.5, 37°C) [Ma 2011]
kcat in Streptococcus equi: 48.81 s-1 for alpha-D-glucose 1-phosphate (pH 7.5, 37°C) [Ma 2011]; 69.05 s-1 for UTP (pH 7.5, 37°C) [Ma 2011]
Function in Streptococcus equi: structure-function analysis, homology modeling [Ma 2011]; physiological function (the enzyme plays an important role in Streptococcus zooepidemicus cell envelope hyaluronic acid biosynthesis and it is also recognized as a virulence determinant in several bacterial species) [Ma 2011]
pH optimum in Streptococcus equi: 7.5 [Ma 2011]
Temperature optimum in Streptococcus equi: 37 °C [Ma 2011]
Cloning in Streptococcus equi: DNA and amino acid sequence determination and analysis, recombinant overepression in Streptococcus zooepidemicus, expression of His-tagged enzyme in Escherichia coli [Ma 2011]
Purification in Streptococcus equi: recombinant His-tagged enzyme in Escherichia coli by nickel affinity chromatography [Ma 2011]
Names used in Streptococcus equi: UDP-glucose pyrophosphorylase [Ma 2011]; UGPase [Ma 2011]

Protein in Gracilaria chouae: A0A0S3X5N5 [Chi 2016]
Substrates and products in Gracilaria chouae: diphosphate + UDP-glucose -> UTP + alpha-D-glucose 1-phosphate [Chi 2016]
Metals and ions in Gracilaria chouae: Ca2+ (slight stimulation) [Chi 2016]; Mg2+ (about 3fold stimulation) [Chi 2016]
Inhibitors (-) in Gracilaria chouae: Cu2+ (complete inhibition) [Chi 2016]; Pb2+ (complete inhibition) [Chi 2016]; Zn2+ (about 50% inhibition) [Chi 2016]
KM in Gracilaria chouae: 0.00167 mM for UDP-glucose (pH 7.5, temperature not specified in the publication) [Chi 2016]
kcat in Gracilaria chouae: 19.98 s-1 for UDP-glucose (pH 7.5, temperature not specified in the publication) [Chi 2016]
kcat/KM in Gracilaria chouae: 11980 mM-1 s-1 for UDP-glucose (pH 7.5, temperature not specified in the publication) [Chi 2016]
Subunits in Gracilaria chouae: x * 72000, SDS-PAGE [Chi 2016]
Molecular weight in Gracilaria chouae: 72000 Da (x * 72000, SDS-PAGE) [Chi 2016]
pH optimum in Gracilaria chouae: 8 [Chi 2016]
Temperature optimum in Gracilaria chouae: 40 °C [Chi 2016]

Protein in Cucumis sativus: cv. Calypiso [Smart 1981]
Substrates and products in Cucumis sativus: diphosphate + UDP-glucose <=> UTP + alpha-D-glucose 1-phosphate [Smart 1981]; UTP + alpha-D-galactose 1-phosphate -> diphosphate + UDP-galactose (no activity) [Smart 1981]; UTP + alpha-D-glucose 1-phosphate <=> diphosphate + UDP-glucose (specific for alpha-D-glucose 1-phosphate) [Smart 1981]
KM in Cucumis sativus: 0.32 mM for UTP (pH 7.2, 30°C) [Smart 1981]; 0.33 mM for diphosphate (pH 7.2, 30°C) [Smart 1981]; 0.33 mM for diphosphate (diphosphate in form of Mg-diphosphate) [Smart 1981]; 0.68-1 mM for alpha-D-glucose 1-phosphate (pH 7.2, 30°C) [Smart 1981]
Specific activity in Cucumis sativus: 3.9 µmol/min/mg (partially purified enzyme) [Smart 1981]
Source tissue in Cucumis sativus: fruit peduncle [Smart 1981]
pH optimum in Cucumis sativus: 6-7.5 (broad) [Smart 1981]
Thermal stability in Cucumis sativus: 56 °C (2.5 min: 80% loss of activity in crude desalted extracts) [Smart 1981]
Purification in Cucumis sativus: partial [Smart 1981]

Protein in Xanthomonas citri: Q8PK83 [Bosco 2009]
Substrates and products in Xanthomonas citri: TTP + alpha-D-glucose 1-phosphate <=> TDP-glucose + diphosphate [Bosco 2009]; UTP + alpha-D-glucose 1-phosphate <=> UDP-glucose + diphosphate (in the presence of a divalent metal cation (mainly Mg2+)) [Bosco 2009]
KM in Xanthomonas citri: 0.11 mM for UTP [Bosco 2009]; 0.35 mM for TTP [Bosco 2009]
kcat in Xanthomonas citri: 10 s-1 for TTP [Bosco 2009]; 29.3 s-1 for UTP [Bosco 2009]
kcat/KM in Xanthomonas citri: 28.3 mM-1 s-1 for TTP [Bosco 2009]; 266.7 mM-1 s-1 for UTP [Bosco 2009]
pI in Xanthomonas citri: 5.64 (calculated) [Bosco 2009]
Cloning in Xanthomonas citri: expressed in Escherichia coli BL21(DE3) [Bosco 2009]
Purification in Xanthomonas citri: ammonium sulfate fractionation, ion-exchange chromatography (DEAE) [Bosco 2009]
Names used in Xanthomonas citri: UDPglucose pyrophosphorylase [Bosco 2009]

Protein in Ganoderma lucidum: studied in [Li 2015]
Substrates and products in Ganoderma lucidum: diphosphate + UDP-glucose <=> UTP + alpha-D-glucose 1-phosphate [Li 2015]; UTP + alpha-D-glucose 1-phosphate <=> diphosphate + UDP-glucose [Li 2015]
KM in Ganoderma lucidum: 0.031 mM for alpha-D-glucose 1-phosphate (pH 7.5, temperature not specified in the publication) [Li 2015]; 0.774 mM for UDP-glucose (pH 7.5, temperature not specified in the publication) [Li 2015]
kcat in Ganoderma lucidum: 0.21 s-1 for UDP-glucose (pH 7.5, temperature not specified in the publication) [Li 2015]; 33.11 s-1 for alpha-D-glucose 1-phosphate (pH 7.5, temperature not specified in the publication) [Li 2015]
kcat/KM in Ganoderma lucidum: 273 mM-1 s-1 for UDP-glucose (pH 7.5, temperature not specified in the publication) [Li 2015]; 1067 mM-1 s-1 for alpha-D-glucose 1-phosphate (pH 7.5, temperature not specified in the publication) [Li 2015]
Function in Ganoderma lucidum: physiological function (UGP gene silencing by RNAi results in changes in the levels of the intermediate metabolites D-glucose 1-phosphate and UDP-glucose. The compounds and structure of the cell wall in the silenced strains are also altered compared with those in the wild-type strains. The number of hyphal branches is also changed in the silenced strains. In an UGP over-expressing strain, the number of hyphal branches is influenced by UGP. Hyphal branching is regulated by a change in the cytosolic Ca2+ concentration, which is affected by the level of the intermediate metabolite Glc-1-P) [Li 2015]
Subunits in Ganoderma lucidum: x * 56830, calculated [Li 2015]
Molecular weight in Ganoderma lucidum: 56830 Da [Li 2015]

Protein in Euglena gracilis: studied in [Muchut 2018]
Natural substrates and products in Euglena gracilis: UTP + alpha-D-glucose 1-phosphate -> diphosphate + UDP-glucose [Muchut 2018]
Metals and ions in Euglena gracilis: MgCl2 (strict requirement of MgCl2 for catalytic activity) [Muchut 2018]
Inhibitors (-) in Euglena gracilis: hydrogen peroxide (inactivation is reversed by reduction with dithiothreitol or thioredoxin) [Muchut 2018]
Function in Euglena gracilis: metabolism (the enzyme plays a relevant role for paramylon synthesis and other sugar metabolic pathways in Euglena gracilis) [Muchut 2018]
Localisation in Euglena gracilis: cytosol (localizes in the cytosol or is associated with any of the cellular membrane systems) [Muchut 2018]
Subunits in Euglena gracilis: monomer [Muchut 2018]
Molecular weight in Euglena gracilis: 64000 Da (gel filtration, monomer) [Muchut 2018]
Cloning in Euglena gracilis: heterologous expression in Escherichia coli [Muchut 2018]
Names used in Euglena gracilis: UDP-GlcPPase [Muchut 2018]; UDP-glucose pyrophosphorylase [Muchut 2018]; UTP:alpha-D-glucose uridylyltransferase [Muchut 2018]

Protein in Saccharum hybrid cultivar SP80-3280: A0A075E2Q1 [Cotrim 2018]
Natural substrates and products in Saccharum hybrid cultivar SP80-3280: UTP + alpha-D-glucose 1-phosphate -> diphosphate + UDP-glucose [Cotrim 2018]
Function in Saccharum hybrid cultivar SP80-3280: metabolism (in sugarcane, UDP-glucose (the product of the reaction) is a branch-point in the carbon channelling into other carbohydrates, such as sucrose and cellulose, which are the major factors for sugarcane productivity) [Cotrim 2018]
Subunits in Saccharum hybrid cultivar SP80-3280: monomer (multi-angle light scattering analysis shows that the enzyme forms a mixture of species ranging from monomers to larger oligomers in solution) [Cotrim 2018]; octamer (multi-angle light scattering results indicate the presence of a possible octamer in solution, which might be formed by four dimers through end-to-end arrangements of two monomers similar to yeast and human proteins) [Cotrim 2018]; oligomer (multi-angle light scattering analysis shows that the enzyme forms a mixture of species ranging from monomers to larger oligomers in solution) [Cotrim 2018]
Crystal structure in Saccharum hybrid cultivar SP80-3280: hanging-drop vapour-diffusion method at 20°C, crystal structure at resolution of 2.0 A. The crystals reveals the presence of two molecules in the asymmetric unit [Cotrim 2018]
Cloning in Saccharum hybrid cultivar SP80-3280: expression in Escherichia coli BL21 (DE3) [Cotrim 2018]
Names used in Saccharum hybrid cultivar SP80-3280: KF278717 [Cotrim 2018]; ScUGPase-1 [Cotrim 2018]; UDP-glucose pyrophosphorylase [Cotrim 2018]; UGPase [Cotrim 2018]

Protein in Pseudomonas aeruginosa: studied in [Chang 1999]
Substrates and products in Pseudomonas aeruginosa: no utilization of the nucleotide diphosphate sugars UDP-Gal, UDP-GlnA, UDP-Man, UDP-Xyl, ADP-Glc, CDP-Glc and TDP-Glc [Chang 1999]; UTP + D-glucose-1-phosphate -> UDP-glucose + diphosphate [Chang 1999]
KM in Pseudomonas aeruginosa: 0.115 mM for diphosphate [Chang 1999]; 0.83 mM for D-glucose-1-phosphate [Chang 1999]
Subunits in Pseudomonas aeruginosa: tetramer (4 * 30943, SDS-PAGE) [Chang 1999]
Molecular weight in Pseudomonas aeruginosa: 30943 Da (4 * 30943, SDS-PAGE) [Chang 1999]; 130000 Da (gel filtration) [Chang 1999]
Temperature range in Pseudomonas aeruginosa: 35-45 °C (mutant pHC3007) [Chang 1999]
Storage in Pseudomonas aeruginosa: -70°C, 50% glycerol, 2 months, no significant loss of activity [Chang 1999]
Cloning in Pseudomonas aeruginosa: expression in Escherichia coli [Chang 1999]

Protein in Danio rerio: ugp2a (B8JMZ1) [Yu 2012]
Natural substrates and products in Danio rerio: UTP + alpha-D-glucose 1-phosphate <=> diphosphate + UDP-glucose [Yu 2012]
KM in Danio rerio: 0.183 mM for alpha-D-glucose 1-phosphate (pH 7.5, 37°C, recombinant enzyme) [Yu 2012]
Subunits in Danio rerio: octamer [Yu 2012]
pH optimum in Danio rerio: 7.5 (assay at) [Yu 2012]
Temperature optimum in Danio rerio: 37 °C (assay at) [Yu 2012]
Cloning in Danio rerio: expression of His-tagged enzyme in Escherichia coli strain BL21(DE3) [Yu 2012]
Purification in Danio rerio: recombinant His-tagged enzyme from Escherichia coli strain BL21(DE3) by nickel affinity chromatography and gel filtration [Yu 2012]
Names used in Danio rerio: UDP-glucose pyrophosphorylase [Yu 2012]; UGPase [Yu 2012]

Protein in Drosophila melanogaster: Ugp (A5XCL5) [Yu 2012]
Natural substrates and products in Drosophila melanogaster: UTP + alpha-D-glucose 1-phosphate <=> diphosphate + UDP-glucose [Yu 2012]
KM in Drosophila melanogaster: 0.316 mM for alpha-D-glucose 1-phosphate (pH 7.5, 37°C, recombinant enzyme) [Yu 2012]
Subunits in Drosophila melanogaster: octamer [Yu 2012]
pH optimum in Drosophila melanogaster: 7.5 (assay at) [Yu 2012]
Temperature optimum in Drosophila melanogaster: 37 °C (assay at) [Yu 2012]
Cloning in Drosophila melanogaster: expression of His-tagged enzyme in Escherichia coli strain BL21(DE3) [Yu 2012]
Purification in Drosophila melanogaster: recombinant His-tagged enzyme from Escherichia coli strain BL21(DE3) by nickel affinity chromatography and gel filtration [Yu 2012]
Names used in Drosophila melanogaster: UDP-glucose pyrophosphorylase [Yu 2012]; UGPase [Yu 2012]

Protein in Neurospora crassa: studied in [Tovar 1987]
Substrates and products in Neurospora crassa: UTP + alpha-D-glucose 1-phosphate <=> diphosphate + UDP-glucose [Tovar 1987]
Source tissue in Neurospora crassa: mycelium [Tovar 1987]
Subunits in Neurospora crassa: SDS-PAGE, 4 polypeptides of different MW [Tovar 1987]
Molecular weight in Neurospora crassa: 537000 Da (non-denaturing PAGE) [Tovar 1987]; 580000 Da (sucrose density gradient sedimentation) [Tovar 1987]; 1600000 Da (gel filtration) [Tovar 1987]
Stability in Neurospora crassa: enzyme becomes labile after affinity chromatography purification, probably due to diaggregation [Tovar 1987]
Purification in Neurospora crassa: to homogeneity [Tovar 1987]

Protein in Cucumis melo: Q19TV8 (in addition to UGPase, presence of dual substrate UDP-hexose pyrophosphorylase) [Dai 2006]
Substrates and products in Cucumis melo: diphosphate + UDP-galactose <=> UTP + alpha-D-galactose 1-phosphate [Dai 2006]; diphosphate + UDP-glucose <=> UTP + alpha-D-glucose 1-phosphate [Dai 2006]; no substrate: alpha-D-glalctose 1-phosphate [Dai 2006]; UTP + alpha-D-glucose 1-phosphate <=> diphosphate + UDP-glucose [Dai 2006]
KM in Cucumis melo: 0.11 mM for UDP-glucose (pH 7.5, 30°C) [Dai 2006]; 0.24 mM for alpha-D-glucose 1-phosphate (pH 7.5, 30°C) [Dai 2006]; 0.26 mM for UDP-galactose (pH 7.5, 30°C) [Dai 2006]
Source tissue in Cucumis melo: fruit (expression throughout fruit development) [Dai 2006]

Protein in Spinacia oleracea: studied in [Shimojima 2011]
Natural substrates and products in Spinacia oleracea: UTP + alpha-D-glucose 1-phosphate <=> diphosphate + UDP-glucose [Shimojima 2011]
Function in Spinacia oleracea: malfunction (lack of sulfoquinovosyldiacylglycerol in the Arabidopsis ugp3 knockout mutant. The mutant does not show significant differences in glycosides and saccharides between wild type and ugp3 mutants) [Shimojima 2011]; metabolism (the enzyme is important in sulfoquinovosyldiacylglycerol, SQDG, biosynthesis in chloroplasts together with UDP-sulfoquinovose synthase, SQD1 EC 3.13.1.1, and SQDG synthase, SQD2, mechanism for SQDG biosynthesis, overview. Sulfoquinovosyldiacylglycerol is the only sulfur-containing anionic glycerolipid, a relatively minor relatively minor, and is the least prevalent component of photosynthetic membrane lipids. The function of SQDG under phosphate-limited growth conditions is highly correlated with the regulation of other plant glycerolipid biosyntheses. UGP3 is not involved in the biosynthesis of secondary metabolites and cellulose, but rather is likely to be specifically involved in SQDG synthesis) [Shimojima 2011]; physiological function (UGP3 is a plastid UDP-glucose pyrophosphorylase that supplies UDP-glucose to UDP-sulfoquinovose synthase, SQD1, in plastids) [Shimojima 2011]
Localisation in Spinacia oleracea: chloroplast stroma (UGP3 is a soluble plastid UDP-glucose pyrophosphorylase converts glucose-1-phosphate to UDP-glucose in the stroma) [Shimojima 2011]
Cloning in Spinacia oleracea: UGP3 is highly coexpressed with SQD1 and SQD2 [Shimojima 2011]
Names used in Spinacia oleracea: plastid UDP-glucose pyrophosphorylase [Shimojima 2011]; UGP3 [Shimojima 2011]

References:
[Smart 1981] Smart, E.L.; Pharr, D.M. Separation and characteristics of galactose-1-phosphate and glucose-1-phosphate uridyltranferase from fruit peduncles of cucumber (1981), Planta, 153, 370-375.
[Tovar 1987] Tovar, J.; Ruíz-Herrera, J. Purification and properties of glucose-1-phosphate uridylyltransferase from Neurospora crassa (1987), Exp. Mycol., 11, 36-48.
[Turnquist 1973] Turnquist, R.L.; Hansen, R.G. Uridine diphosphoryl glucose pyrophosphorylase (1973), The Enzymes, 3rd. Ed. (Boyer, P. D. , ed. ), 8, 51-71.
[Chang 1999] Chang, H.Y.; Huang, H.C.; Lee, J.H.; Peng, H.L. Characterization of a putative Pseudomonas UDPglucose pyrophosphorylase (1999), Proc. Natl. Sci. Counc. Repub. China Part B Life Sci., 23, 74-84.
[Dai 2006] Dai, N.; Petreikov, M.; Portnoy, V.; Katzir, N.; Pharr, D.M.; Schaffer, A.A. Cloning and expression analysis of a UDP-galactose/glucose pyrophosphorylase from melon fruit provides evidence for the major metabolic pathway of galactose metabolism in raffinose oligosaccharide metabolizing plants (2006), Plant Physiol., 142, 294-304.
[Bosco 2009] Bosco, M.B.; Machtey, M.; Iglesias, A.A.; Aleanzi, M. UDPglucose pyrophosphorylase from Xanthomonas spp. Characterization of the enzyme kinetics, structure and inactivation related to oligomeric dissociation (2009), Biochimie, 91, 204-213.
[Yu 2012] Yu, Q.; Zheng, X. The crystal structure of human UDP-glucose pyrophosphorylase reveals a latch effect that influences enzymatic activity (2012), Biochem. J., 442, 283-291.
[Ma 2011] Ma, Z.; Fan, H.J.; Lu, C.P. Molecular cloning and analysis of the UDP-glucose pyrophosphorylase in Streptococcus equi subsp. zooepidemicus (2011), Mol. Biol. Rep., 38, 2751-2760.
[Shimojima 2011] Shimojima, M. Biosynthesis and functions of the plant sulfolipid (2011), Prog. Lipid Res., 50, 234-239.
[Li 2015] Li, M.; Chen, T.; Gao, T.; Miao, Z.; Jiang, A.; Shi, L.; Ren, A.; Zhao, M. UDP-glucose pyrophosphorylase influences polysaccharide synthesis, cell wall components, and hyphal branching in Ganoderma lucidum via regulation of the balance between glucose-1-phosphate and UDP-glucose (2015), Fungal Genet. Biol., 82, 251-263.
[Chi 2016] Chi, S.; Feng, Y.; Liu, T. Molecular cloning, characterization, and comparison of UDP-glucose pyrophosphorylase from Gracilaria chouae and Saccharina japonica (2016), J. Appl. Phycol., 28, 2051-2059.
[Li 2019] Li, H.; Li, J.; Jiao, X.; Li, K.; Sun, Y.; Zhou, W.; Shen, Y.; Qian, J.; Chang, A.; Wang, J.; Zhu, H. Characterization of the biosynthetic pathway of nucleotide sugar precursor UDP-glucose during sphingan WL gum production in Sphingomonas sp. WG (2019), J. Biotechnol., 302, 1-9 .
[Muchut 2018] Muchut, R.J.; Calloni, R.D.; Herrera, F.E.; Garay, S.A.; Arias, D.G.; Iglesias, A.A.; Guerrero, S.A. Elucidating paramylon and other carbohydrate metabolism in Euglena gracilis Kinetic characterization, structure and cellular localization of UDP-glucose pyrophosphorylase (2018), Biochimie, 154, 176-186 .
[Kumpf 2020] Kumpf, A.; Kowalczykiewicz, D.; Szymanska, K.; Mehnert, M.; Bento, I.; Lochowicz, A.; Pollender, A.; Jarzebski, A.; Tischler, D. Immobilization of the highly active UDP-glucose pyrophosphorylase from Thermocrispum agreste provides a highly efficient biocatalyst for the production of UDP-glucose (2020), Front. Bioeng. Biotechnol., 8, 740 .
[Cotrim 2018] Cotrim, C.A.; Soares, J.S.M.; Kobe, B.; Menossi, M. Crystal structure and insights into the oligomeric state of UDP-glucose pyrophosphorylase from sugarcane (2018), PLoS ONE, 13, e0193667 .